Receptor: NTF3
Organism: Homo sapiens
Protein name: Neurotrophin-3

Ligands in cell-cell communication lists:
NTRK3 (NT-3 growth factor receptor): listed by HPMR (via LIANA); most lists have ligand and receptor the other way round